IL18RAP: innate immunity interactions
Curated in InnateDB. Organism: Homo sapiens.

- GATA3 interacts with IL18RAP (physical association; IL18RAP dna). chromatin immunoprecipitation assay, T-helper 1 cell, peripheral blood, PMID 23232398
- RAC1 interacts with IL18RAP (physical association). pull down, epithelial cell, embryonic kidney cell line, PMID 18003981
- TBX21 interacts with IL18RAP (physical association; IL18RAP dna). chromatin immunoprecipitation assay, T-helper 1 cell, peripheral blood, PMID 23232398
- TICAM2 interacts with IL18RAP (physical association). pull down, PMID 22685567